A KEGG ortholog group

[Pathways]
- Type I polyketide structures (map01052)

Name of this ortholog: cytochrome P450 dependent monooxygenase
KEGG ortholog K16415
Symbol: stiL
